MNXR200313: reaction in the MetaNetX namespace

Reaction: 3'-dehydromangiferin + H(+) = 1,5-anhydro-D-erythro-hex-1-en-3-ulose + norathyriol
Mass and charge balanced.
Compounds:
- 3'-dehydromangiferin (MNXM1378676; chebi:194217), C19H15O11, charge -1, SMILES O=C1C2=CC(O)=C(O)C=C2OC2=C1C(O)=C([C@@H]1O[C@H](CO)[C@@H](O)C(=O)[C@H]1O)C([O-])=C2
- H(+) (MNXM1; mnx:PROTON), H, charge 1, SMILES [H+]
- 1,5-anhydro-D-erythro-hex-1-en-3-ulose (MNXM1379459; chebi:195275), C6H8O5, charge 0, SMILES O=C1C(O)=CO[C@H](CO)[C@H]1O
- norathyriol (MNXM13837; chebi:7622), C13H8O6, charge 0, SMILES O=C1C2=C(C=C(O)C(O)=C2)OC2=C1C(O)=CC(O)=C2
EC numbers: 4.1.99

The same reaction in each source database:
- MetaCyc RXN-23821: 3'-dehydromangiferin => 1,5-anhydro-D-erythro-hex-1-en-3-ulose + norathyriol
